Organism: Homo sapiens
Modification: sumoylation

Substrates and sites (the sources may list a subunit or partner of the modifying enzyme):
1. FOS: Lys265 [SIGNOR; PMID 16055711]
2. JUN: Lys226 [SIGNOR; PMID 16055711]; Lys254 [SIGNOR; PMID 16055711]
3. MBD4: Lys137 [SIGNOR; PMID 31476572]; Lys215 [SIGNOR; PMID 31476572]; Lys377 [SIGNOR; PMID 31476572]

Enzyme: UBA2
Protein name: SUMO-activating enzyme subunit 2